Protein: CRKL (CRK like proto-oncogene, adaptor protein)
Organism: Homo sapiens
Source: PhosphoSitePlus regulatory sites
Protein type: Adaptor/scaffold; Motility/polarity/chemotaxis
UniProt: P46109

Modified sites with a known effect (1):
- Y207 phosphorylation: IPEPAHAyAQPQTTT | function: molecular association, regulation; enzymatic activity, inhibited; activity, inhibited | process: carcinogenesis, induced; cell growth, induced; apoptosis, inhibited; signaling pathway regulation | protein binding: PXN (disrupted) | note: Y207 is a negative regulatory phosphorylation site in CrkL; RAF-MEK-ERK pathway | PMID 20697350; 22169110; 9710592
